Gold
Homo sapiens, Comparative Toxicogenomics Database, MeSH D006046

Gold results in decreased expression of mRNA:
- ACP1, ACVR1C, ADH5, AIMP1, AK3, ARL1, ARL5B, ATF1, ATL2, BCAS2, BIRC2, BIRC3, BKGD, BMI1, C1D, CA13, CAPZA2, CBX3, CDK1, CDKN2AIP, CGRRF1, CHORDC1, CISD1, CLDN12, CNBP, CNOT7, COMMD8, COX11, COX17, DCP2, DNAH14, DNAJB14, DNAJB6, DNAJB9, DNAJC10, DNAJC19, DNAJC21, DUSP11, DUT, DZIP3, EEA1, EIF1AX, EIF1AY, EIF4A2, ESCO2, FANCL, G2E3, GALNT1, GCA, GNG10, GTF2H2C_2, HAT1, HMGB2, HPRT1, HSBP1, HSPA13, HTATSF1, IKZF2, IMPA1, IPMK, KIN, KITLG, KRR1, LACTB2, LARP1B, LIMA1, LSM5, LSM6, MAD2L1, MBNL2, METAP2, MMGT1, MNAT1, MOB1B, MOB4, MORC3, MRPL3, MRPS6, MTMR6, MYNN, NAPEPLD, NPM1, NUDT12, OBI1, ODR4, ORC4, PCGF5, PCGF6, PIGA, PIGF, PIGK, PIGY, PLEKHF2, POLK, POLR2K, PPP1CB, PSMD14, PTBP2, PTGR2, PTS, RAB11A, RAB18, RABGGTB, RBM12, RC3H1, RFK, RNF11, RNF13, RNF138, RNF149, RNF2, RNFT1, RO60, RP2, RPS27L, SAR1B, SARNP, SCOC, SEC23A, SEC24A, SELENOT, SLIRP, SMARCAD1, SNRPB2, SNX6, SP100, SP3, SPAST, SREK1IP1, SRP9, SRSF10, SRSF3, SRSF7, STAU2, STEAP1, STK26, SUCLA2, TADA1, TAF9B, TBL1XR1, TCEA1, TDO2, TEX30, TFEC, THAP1, TIA1, TRIM23, TRMT13, TRUB1, UBA2 (PMID 25523186)
- UBE2N, UBE2W, USP1, USP15, USP16, USP33, WBP4, YOD1, ZBTB21, ZBTB41, ZC3H15, ZCCHC10, ZCCHC9, ZCRB1, ZDHHC17, ZDHHC20, ZFAND1, ZFAND6, ZFYVE16, ZMPSTE24, ZNF124, ZNF22, ZNF273, ZNF277, ZNF322P1, ZNF492, ZNF572, ZNF721, ZNF92, ZRANB2, ZUP1 (PMID 25523186)
- UIMC1 (PMID 29705079)

Gold analog results in decreased expression of mRNA:
- AASS, ABCB4, ACAA1, ACACA, ACAD11, ACADM, ACOX2, AHSG, APAF1, APEX1, ASAH1, ATM, ATP6V1G2, ATR, BCL2L11, BIRC3, BRCA1, BRCA2, C9, CASP8, CD36, CD86, CHEK1, CHEK2, CROT, CYP1A1, CYP2D6, CYP2E1, DHCR24, DLD, EDEM3, EHHADH, EIF5B, ERCC6, ESR1, FAS, FASN, GALNT5, GPT, HOXA3, HPX, HSPA2, HTRA4, IL1A, IL1B, IL4, JAG1, MDH1B, MDM2, METAP2, MKI67, NFKB1, NR0B2, NUDT1, NUDT13, PARP1, PCCA, PCNA, RAD51, RDX, SREBF1, SUCLA2, SYT1, TAGLN, TNFSF10, TXNIP, UBE2G2, UGT1A1, UGT2A1, XPC, XRCC5 (PMID 36057382)

Gold results in increased expression of mRNA:
- ADAM28, AKR1B10, AKR1C2, AKR1C3, CDK1, CYP24A1, DAB2, DSC2, DSG2, EPGN, ERO1A, FTH1, FYB1, HCAR2, HTATIP2, IFNGR1, KYNU, LACC1, MAP1B, MTSS1, NQO1, NRCAM, NRIP1, NTN4, PNLIPRP3, POPDC1, POPDC3, PTGR1, RAI14, RBP1, SAA1, SEL1L3, SERPINE1, SH3KBP1, TACSTD2, TFPI2, TLK1, TLR2, TM4SF1, TXNRD1, UBE2H, UIMC1 (PMID 29705079)
- EVX1, GPX2, HMOX1, LRATD1, MEFV, MT1B, MT1E, MT1F, MT1H, MT1L, MT1X, MT2A, OSGIN1 (PMID 25523186)
- BAK1, BAX, CASP3, CASP8 (PMID 22178767)
- MMP3 (PMID 24022940)

Gold analog results in increased expression of mRNA:
- ABCB1, ABCC2, ALB, CD19, CYP7A1, DPYSL4, EPHX1, ERN2, GPX2, GPX3, GSTM4, HAAO, HLA-DRB1, KHK, NFE2L2, NQO1, PRDX1, PTPRC (PMID 36057382)

Gold analog results in increased cleavage of protein:
- ATF6, CASP3, CASP4, CASP7, CASP9 (PMID 26551149)

Gold analog results in increased degradation of protein:
- GSN, LMNB1, VIM (PMID 26551149)

Gold results in increased expression of protein:
- AIFM1 (PMID 25462594)
- NOS2 (PMID 24022940)

Gold analog results in increased phosphorylation of protein:
- EIF2AK3, ERN1 (PMID 26551149)

Gold results in increased activity of protein:
- CASP3 (PMID 19760634)

Gold analog results in increased expression of protein:
- NFE2L2 (PMID 36057382)

Gold results in increased activity of promoter:
- NFE2L2 (PMID 21643505)

Gold results in decreased activity of protein:
- TXNRD1 (PMID 20851179)

Interactions in context:
- [Polyethyleneimine binds to Gold] which results in decreased expression of AASS mRNA (PMID 28433809)
- [Polyethyleneimine binds to Gold] which results in decreased expression of ABCB4 mRNA (PMID 28433809)
- [Polyethyleneimine binds to Gold] which results in decreased expression of ABCC1 mRNA (PMID 28433809)
- [Polyethyleneimine binds to Gold] which results in decreased expression of ABL1 mRNA (PMID 28433809)
- [Polyethyleneimine binds to Gold] which results in decreased expression of ACADS mRNA (PMID 28433809)
- [Polyethyleneimine binds to Gold] which results in decreased expression of ACADVL mRNA (PMID 28433809)
- [Polyethyleneimine binds to Gold] which results in increased expression of ACO1 mRNA (PMID 28433809)
- [Polyethyleneimine binds to Gold] which results in increased expression of ACO2 mRNA (PMID 28433809)
- [Quercetin analog co-treated with Gold analog] results in decreased phosphorylation of AKT1 protein (PMID 27470402)
- ALB protein results in increased uptake of [Polyethylene Glycols binds to Gold] (PMID 28433809)
- ALB protein results in increased uptake of [Polyethyleneimine binds to Gold] (PMID 28433809)
- ALB protein results in increased uptake of [Thioctic Acid binds to Gold] (PMID 28433809)
- [Polyethyleneimine binds to Gold] which results in decreased expression of APAF1 mRNA (PMID 28433809)
- [Quercetin analog co-treated with Gold analog] results in increased expression of APAF1 protein (PMID 27470402)
- [Polyethyleneimine binds to Gold] which results in decreased expression of AQP4 mRNA (PMID 28433809)
- [Polyethyleneimine binds to Gold] which results in decreased expression of ATF4 mRNA (PMID 28433809)
- [Quercetin analog co-treated with Gold analog] results in increased expression of BAD protein (PMID 27470402)
- [Gold analog co-treated with Platinum] results in increased expression of BAX mRNA (PMID 25846798)
- [[Gold results in decreased abundance of Glutathione] which results in increased abundance of Hydrogen Peroxide] which affects the localization of BAX protein (PMID 21621595)
- [Polyethyleneimine binds to Gold] which results in decreased expression of BAX mRNA (PMID 28433809)
- [Quercetin analog co-treated with Gold analog] results in increased expression of BAX protein (PMID 27470402)
- [Gold analog co-treated with Platinum] results in decreased expression of BCL2 mRNA (PMID 25846798)
- [Quercetin analog co-treated with Gold analog] results in decreased expression of BCL2 protein (PMID 27470402)
- [Polyethyleneimine binds to Gold] which results in increased expression of BCL2L1 mRNA (PMID 28433809)
- [Polyethyleneimine binds to Gold] which results in decreased expression of BRCA1 mRNA (PMID 28433809)
- [Polyethyleneimine binds to Gold] which results in decreased expression of BRCA2 mRNA (PMID 28433809)
- [Polyethyleneimine binds to Gold] which results in decreased expression of C3 mRNA (PMID 28433809)
- [Polyethyleneimine binds to Gold] which results in increased expression of CASP1 mRNA (PMID 28433809)
- Dexamethasone promotes the reaction [Gold results in increased activity of CASP3 protein] (PMID 19760634)
- Etoposide promotes the reaction [Gold results in increased activity of CASP3 protein] (PMID 19760634)
- [Gold analog co-treated with Platinum] results in increased activity of CASP3 protein (PMID 25846798)
- [Gold analog co-treated with Platinum] results in increased expression of CASP3 mRNA (PMID 25846798)
- [[Gold results in decreased abundance of Glutathione] which results in increased abundance of Hydrogen Peroxide] which results in increased activity of CASP3 protein (PMID 21621595)
- [Polyethyleneimine binds to Gold] which results in increased expression of CASP3 mRNA (PMID 28433809)
- [Quercetin analog co-treated with Gold analog] results in increased cleavage of CASP3 protein (PMID 27470402)
- [Quercetin analog co-treated with Gold analog] results in increased expression of and results in increased activity of CASP3 protein (PMID 27470402)
- [Gold analog co-treated with Platinum] results in increased activity of CASP9 protein (PMID 25846798)
- [Gold analog co-treated with Platinum] results in increased expression of CASP9 mRNA (PMID 25846798)
- [Quercetin analog co-treated with Gold analog] results in decreased expression of CCND1 protein (PMID 27470402)
- [Polyethyleneimine binds to Gold] which results in decreased expression of CD40 mRNA (PMID 28433809)
- [Gold binds to Dimethyldithiocarbamate] which results in increased expression of CDKN1B protein (PMID 17079469)
- [Polyethyleneimine binds to Gold] which results in decreased expression of CHEK1 mRNA (PMID 28433809)
- [Polyethyleneimine binds to Gold] which results in decreased expression of CPT1A mRNA (PMID 28433809)
- [Polyethyleneimine binds to Gold] which results in decreased expression of CPT2 mRNA (PMID 28433809)
- [[Gold results in decreased abundance of Glutathione] which results in increased abundance of Hydrogen Peroxide] which affects the localization of CYCS protein (PMID 21621595)
- [Polyethyleneimine binds to Gold] which results in decreased expression of CYP1A1 mRNA (PMID 28433809)
- [Polyethyleneimine binds to Gold] which results in decreased expression of CYP2D6 mRNA (PMID 28433809)
- [Polyethyleneimine binds to Gold] which results in increased expression of DDIT3 mRNA (PMID 28433809)
- [Polyethyleneimine binds to Gold] which results in decreased expression of DEFB1 mRNA (PMID 28433809)
- [Polyethyleneimine binds to Gold] which results in decreased expression of DHCR24 mRNA (PMID 28433809)
- [Polyethyleneimine binds to Gold] which results in increased expression of DNAJA3 mRNA (PMID 28433809)
- [Polyethyleneimine binds to Gold] which results in decreased expression of DNAJC5 mRNA (PMID 28433809)
- [Polyethyleneimine binds to Gold] which results in decreased expression of DUOX1 mRNA (PMID 28433809)
- [Polyethyleneimine binds to Gold] which results in decreased expression of DUOX2 mRNA (PMID 28433809)
- [Polyethyleneimine binds to Gold] which results in decreased expression of EDEM3 mRNA (PMID 28433809)
- EP300 protein inhibits the reaction [[Gallic Acid binds to Gold] inhibits the reaction [EGF protein results in increased expression of MMP9 protein]] (PMID 27634460)
- [Gallic Acid binds to Gold] inhibits the reaction [EGF protein results in increased acetylation of and results in increased stability of EP300 protein] (PMID 27634460)
- [Gallic Acid binds to Gold] inhibits the reaction [EGF protein results in increased expression of MMP9 mRNA] (PMID 27634460)
- [Gallic Acid binds to Gold] inhibits the reaction [EGF protein results in increased expression of MMP9 protein] (PMID 27634460)
- [Gallic Acid binds to Gold] inhibits the reaction [EGF protein results in increased phosphorylation of EGFR protein] (PMID 27634460)
- [Gallic Acid binds to Gold] inhibits the reaction [EGF protein results in increased phosphorylation of JUN protein] (PMID 27634460)
- [Gallic Acid binds to Gold] inhibits the reaction [EGF protein results in increased phosphorylation of RELA protein] (PMID 27634460)
- MAP2K1 inhibits the reaction [[Gallic Acid binds to Gold] inhibits the reaction [EGF protein results in increased expression of MMP9 protein]] (PMID 27634460)
- MAP2K1 inhibits the reaction [[Gallic Acid binds to Gold] inhibits the reaction [EGF protein results in increased phosphorylation of JUN protein]] (PMID 27634460)
- [Quercetin analog co-treated with Gold analog] results in decreased expression of EIF4E protein (PMID 27470402)
- [Quercetin analog co-treated with Gold analog] results in increased expression of EIF4EBP3 protein (PMID 27470402)
- [Polyethyleneimine binds to Gold] which results in decreased expression of EIF5B mRNA (PMID 28433809)
- [Polyethyleneimine binds to Gold] which results in decreased expression of EP300 mRNA (PMID 28433809)
- [Polyethyleneimine binds to Gold] which results in decreased expression of ERCC2 mRNA (PMID 28433809)
- [Polyethyleneimine binds to Gold] which results in decreased expression of FAS mRNA (PMID 28433809)
- [Polyethyleneimine binds to Gold] which results in increased expression of FH mRNA (PMID 28433809)
- [Polyethyleneimine binds to Gold] which results in decreased expression of FMO5 mRNA (PMID 28433809)
- [Polyethyleneimine binds to Gold] which results in decreased expression of GCDH mRNA (PMID 28433809)
- [Polyethyleneimine binds to Gold] which results in decreased expression of GPT mRNA (PMID 28433809)
- [Polyethyleneimine binds to Gold] which results in decreased expression of GSTM4 mRNA (PMID 28433809)
- [Polyethylene Glycols binds to Gold] which results in increased expression of HAVCR1 protein (PMID 28433809)
- [Polyethyleneimine binds to Gold] which results in increased expression of HAVCR1 protein (PMID 28433809)
- [Thioctic Acid binds to Gold] which results in increased expression of HAVCR1 protein (PMID 28433809)
- HLA-B gene polymorphism affects the susceptibility to Gold (PMID 3084782)
- [Polyethyleneimine binds to Gold] which results in decreased expression of HSF1 mRNA (PMID 28433809)
- [Polyethyleneimine binds to Gold] which results in decreased expression of HSPA1A mRNA (PMID 28433809)
- [Polyethyleneimine binds to Gold] which results in decreased expression of HSPA1B mRNA (PMID 28433809)
- [Polyethyleneimine binds to Gold] which results in decreased expression of HSPB1 mRNA (PMID 28433809)
- [Polyethyleneimine binds to Gold] which results in increased expression of HSPD1 mRNA (PMID 28433809)
- [Polyethyleneimine binds to Gold] which results in increased expression of IDH3G mRNA (PMID 28433809)
- Gold inhibits the reaction [IGF1 protein binds to IGF1R protein] (PMID 9648927)
- Gold inhibits the reaction [IGF2 protein binds to IGF1R protein] (PMID 9648927)
- [Polyethylene Glycols binds to Gold] which results in increased expression of IL6 protein (PMID 28433809)
- [Polyethyleneimine binds to Gold] which results in increased expression of IL6 protein (PMID 28433809)
- [Thioctic Acid binds to Gold] which results in increased expression of IL6 protein (PMID 28433809)
- [Quercetin analog co-treated with Gold analog] results in decreased phosphorylation of JAK2 protein (PMID 27470402)
- [Polyethyleneimine binds to Gold] which affects the expression of LIG4 mRNA (PMID 28433809)
- [Polyethyleneimine binds to Gold] which results in decreased expression of LMNA mRNA (PMID 28433809)
- [Polyethyleneimine binds to Gold] which results in decreased expression of LSS mRNA (PMID 28433809)
- [Polyethyleneimine binds to Gold] which results in decreased expression of MDH1B mRNA (PMID 28433809)
- [Polyethyleneimine binds to Gold] which results in increased expression of MKI67 mRNA (PMID 28433809)
- [Quercetin analog co-treated with Gold analog] results in decreased phosphorylation of MTOR protein (PMID 27470402)
- [Polyethyleneimine binds to Gold] which results in decreased expression of MTTP mRNA (PMID 28433809)
- [Polyethyleneimine binds to Gold] which results in decreased expression of NPLOC4 mRNA (PMID 28433809)
- [Polyethyleneimine binds to Gold] which results in increased expression of NQO1 mRNA (PMID 28433809)
- [Polyethyleneimine binds to Gold] which results in decreased expression of NUCB1 mRNA (PMID 28433809)
- [Polyethyleneimine binds to Gold] which results in decreased expression of NUP210 mRNA (PMID 28433809)
- [Polyethyleneimine binds to Gold] which results in decreased expression of OGDH mRNA (PMID 28433809)
- [Polyethyleneimine binds to Gold] which results in decreased expression of OGG1 mRNA (PMID 28433809)
- [Polyethyleneimine binds to Gold] which results in decreased expression of OS9 mRNA (PMID 28433809)
- Organogold Compounds promotes the reaction [Gold binds to PARP1 protein] (PMID 21370912)
- [Polyethyleneimine binds to Gold] which results in decreased expression of POR mRNA (PMID 28433809)
- [Polyethyleneimine binds to Gold] which results in decreased expression of PTGS2 mRNA (PMID 28433809)
- [Polyethyleneimine binds to Gold] which results in decreased expression of PVR mRNA (PMID 28433809)
- [Quercetin analog co-treated with Gold analog] results in decreased expression of RPS6KB1 protein (PMID 27470402)
- Gold promotes the reaction [SAA1 protein binds to TLR2 protein] (PMID 29705079)
- [Polyethyleneimine binds to Gold] which results in increased expression of SERP1 mRNA (PMID 28433809)
- [Polyethyleneimine binds to Gold] which results in decreased expression of SPATA2 mRNA (PMID 28433809)
- [Polyethyleneimine binds to Gold] which results in decreased expression of SREBF1 mRNA (PMID 28433809)
- [Quercetin analog co-treated with Gold analog] results in decreased phosphorylation of STAT5 protein (PMID 27470402)
- [Polyethyleneimine binds to Gold] which results in decreased expression of STBD1 mRNA (PMID 28433809)
- [Polyethyleneimine binds to Gold] which results in decreased expression of SYVN1 mRNA (PMID 28433809)
- [Polyethyleneimine binds to Gold] which results in decreased expression of TGFB1 mRNA (PMID 28433809)
- [Polyethyleneimine binds to Gold] which results in decreased expression of TNFAIP8L1 mRNA (PMID 28433809)
- [Polyethyleneimine binds to Gold] which results in decreased expression of TNFRSF10A mRNA (PMID 28433809)
- [Polyethyleneimine binds to Gold] which results in decreased expression of TNFRSF1A mRNA (PMID 28433809)
- [Polyethyleneimine binds to Gold] which results in decreased expression of TXNRD2 mRNA (PMID 28433809)
- [Polyethyleneimine binds to Gold] which results in increased expression of UCP2 mRNA (PMID 28433809)
- [Polyethyleneimine binds to Gold] which results in increased expression of XPA mRNA (PMID 28433809)

Effects on cell and tissue processes:
- [Gallic Acid binds to Gold] inhibits the reaction [EGF protein results in increased activation of protein kinase B activity], in Mammary Glands, Human, Cell Line, Tumor (PMID 27634460)
- benzyloxycarbonyl-valyl-alanyl-aspartic acid analog inhibits the reaction [Gold analog results in increased apoptotic process], in Neutrophils (PMID 26551149)
- Gold analog results in increased apoptotic process, in Neutrophils (PMID 26551149)
- Gold results in increased apoptotic process, in Chondrocytes, Cells, Cultured (PMID 24022940)
- [Quercetin analog co-treated with Gold analog] results in increased apoptotic process, in Cervix Uteri, Cell Line, Tumor (PMID 27470402)
- [Quercetin analog co-treated with Gold analog] results in increased autophagosome assembly, in Cervix Uteri, Cell Line, Tumor (PMID 27470402)
- [Quercetin analog co-treated with Gold analog] results in decreased cell migration, in Cervix Uteri, Cell Line, Tumor (PMID 27470402)
- Acetylcysteine inhibits the reaction [[Gold analog co-treated with Platinum] results in decreased cell population proliferation], in MCF-7 Cells (PMID 25846798)
- [Gold analog co-treated with Platinum] results in decreased cell population proliferation, in MCF-7 Cells (PMID 25846798)
- [Quercetin analog co-treated with Gold analog] results in decreased cell population proliferation, in Cervix Uteri, Cell Line, Tumor (PMID 27470402)
- [Gold analog co-treated with Platinum] results in increased negative regulation of mitotic cell cycle, in MCF-7 Cells (PMID 25846798)
- [Quercetin analog co-treated with Gold analog] results in increased negative regulation of mitotic cell cycle, in Cervix Uteri, Cell Line, Tumor (PMID 27470402)
- Dexamethasone promotes the reaction [Gold results in increased positive regulation of apoptotic process], in HeLa Cells (PMID 19760634)
- Etoposide promotes the reaction [Gold results in increased positive regulation of apoptotic process], in HeLa Cells (PMID 19760634)
- Gold results in increased positive regulation of apoptotic process, in HeLa Cells (PMID 19760634)
- Gold results in decreased positive regulation of ATP biosynthetic process, in Tongue, Cell Line, Tumor (PMID 25462594)
- ALB protein inhibits the reaction [[Polyethyleneimine binds to Gold] which results in increased positive regulation of cell death], in Kidney Tubules, Proximal, Epithelial Cells, Cells, Cultured (PMID 28433809)
- Gold results in increased positive regulation of cell death, in Caco-2 Cells (PMID 25523186)
- [Polyethyleneimine binds to Gold] which results in increased positive regulation of cell death, in Kidney Tubules, Proximal, Epithelial Cells, Cells, Cultured (PMID 28433809)
- [Gallic Acid binds to Gold] inhibits the reaction [EGF protein results in increased positive regulation of cell migration], in Mammary Glands, Human, Cell Line, Tumor (PMID 27634460)
- [Gallic Acid binds to Gold] inhibits the reaction [EGF protein results in increased positive regulation of ERK1 and ERK2 cascade], in Mammary Glands, Human, Cell Line, Tumor (PMID 27634460)
- MAP2K1 inhibits the reaction [[Gallic Acid binds to Gold] inhibits the reaction [EGF protein results in increased positive regulation of ERK1 and ERK2 cascade]], in Mammary Glands, Human, Cell Line, Tumor (PMID 27634460)
- Gold results in increased positive regulation of necrotic cell death, in Tongue, Cell Line, Tumor (PMID 25462594)
- Gold analog results in increased reactive oxygen species biosynthetic process, in Epidermis, Keratinocytes (PMID 36057382)
- Acetylcysteine inhibits the reaction [[Gold analog co-treated with Platinum] results in increased reactive oxygen species metabolic process], in MCF-7 Cells (PMID 25846798)
- [Gold analog co-treated with Platinum] results in increased reactive oxygen species metabolic process, in MCF-7 Cells (PMID 25846798)
- [Gold analog co-treated with Platinum] affects regulation of mitochondrial membrane potential, in MCF-7 Cells (PMID 25846798)
